BET1
Organism: Homo sapiens
Identifier: O15155
Protein name: BET1 homolog

Regulation collected from pathway and interaction resources:
1. NFYA+NFYB+NFYC complex activates BET1 [SPIKE; PMID 15647281]
2. Binding partners, no direction known: GOSR2 [HINT, HuRI, IntAct; PMID 29568061, 33961781, 35271311, 32296183]; STX4 [HuRI, IntAct; PMID 25416956, 32296183]; STX5 [HINT, HPRD; PMID 29568061, 33961781, 9094723]; USHBP1 [HPRD, InnateDB, SPIKE; PMID 16189514, 16713569]

Intercellular roles and location: intracellular, transmembrane, transmembrane predicted